Kinetic measurements of one enzymatic reaction
Escherichia coli: gentamicin 3'-N-acetyltransferase (EC 2.3.1.60). Source: Substrate specificity and structure-activity relationships of gentamicin acetyltransferase I. The dependence of antibiotic resistance (PMID 681328).
  forward direction; rate law Michaelis-Menten; pH 7.8, 25 °C; concentration(Acetyl-CoA) 6e-05 M, Km(Gentamicin C1) 1.5e-06 ± 1e-07 M, Vmax 8.334e-05 ± 1.667e-06 katal g^-1, kcat/Km(Gentamicin C1) 3.2e+06 ± 2e+05 M^-1 s^-1

Reaction: Acetyl-CoA + Gentamicin C1 <-> Coenzyme A + N3'-Acetylgentamicin C1 (SABIO-RK)